MNXR168569: reaction in the MetaNetX namespace

Reaction: (5Z,8Z,11Z,14Z)-eicosatetraenoate (MNXM1107770) + H(+) (MNXM1) + glycerol (MNXM89612) = 1-(5Z,8Z,11Z,14Z-eicosatetraenoyl)-glycerol (MNXM32719) + H2O (WATER)
Mass and charge balanced.
Compounds:
- (5Z,8Z,11Z,14Z)-eicosatetraenoate (MNXM1107770; chebi:32395), C20H31O2, charge -1, SMILES CCCCC/C=C\C/C=C\C/C=C\C/C=C\CCCC(=O)[O-]
- H(+) (MNXM1; mnx:PROTON), H, charge 1, SMILES [H+]
- glycerol (MNXM89612; chebi:17754), C3H8O3, charge 0, SMILES OCC(O)CO
- 1-(5Z,8Z,11Z,14Z-eicosatetraenoyl)-glycerol (MNXM32719; chebi:75612), C23H38O4, charge 0, SMILES CCCCC/C=C\C/C=C\C/C=C\C/C=C\CCCC(=O)OCC(O)CO
- H2O (WATER; mnx:WATER), H2O, charge 0, SMILES [H]O[H]

The same reaction in each source database:
- Rhea 44728: 1-(5Z,8Z,11Z,14Z-eicosatetraenoyl)-glycerol + H2O = glycerol + (5Z,8Z,11Z,14Z)-eicosatetraenoate + H(+)
